GTPase HRas with GTP (GTPase HRas, HRAS, UniProt P01112)

Organism: Homo sapiens
Cofactors: Guanosine triphosphate

Reactions catalysed:
PIP2(16:0/16:0) => PIP3(16:0/16:0)

Reactions it takes part in:
GTPase HRas with GDP + Guanosine triphosphate => GTPase HRas with GTP + Guanosine diphosphate; catalysed by Rap guanine nucleotide exchange factor 2 with cAMP
GTPase HRas with GTP + Phosphatidylinositol-4,5-bisphosphate 3-kinase catalytic subunit alpha isoform => GTPase HRas with GTP + Phosphatidylinositol-4,5-bisphosphate 3-kinase catalytic subunit alpha isoform; catalysed by Phosphatidylinositol-4,5-bisphosphate 3-kinase catalytic subunit alpha isoform
Phosphatidylinositol 4,5-bisphosphate 3-kinase complex + GTPase HRas with GTP => Activated Phosphatidylinositol 4,5-bisphosphate 3-kinase complex
GTPase HRas with GDP + Guanosine triphosphate => GTPase HRas with GTP + Guanosine diphosphate; catalysed by GRB2-SOS-IRS-SHC complex
GTPase HRas with GTP + RAF proto-oncogene serine/threonine-protein kinase => RAF proto-oncogene serine/threonine-protein kinase recruited by GTPase HRas
GTPase HRas with GDP => GTPase HRas with GTP; catalysed by Specific adaptor molecules
GTPase HRas with GDP, Phosphate <=> GTPase HRas with GTP
GTPase HRas with GTP + RAF proto-oncogene serine/threonine-protein kinase without zinc => RAF proto-oncogene serine/threonine-protein kinase without zinc
GTPase HRas-GDP with Phosphate complex => GTPase HRas with GTP
GTPase HRas-GDP with Phosphate complex <=> GTPase HRas with GTP

Regulation:
GTPase HRas with GTP activates (+) RAF proto-oncogene serine/threonine-protein kinase
Nuclear factor NF-kappa-B p105 subunit with GDP and P activates (+) GTPase HRas with GTP
GTPase HRas with GTP activates (+) RAF proto-oncogene serine/threonine-protein kinases
Son of sevenless homolog 1 activates (+) GTPase HRas with GTP
GTPase HRas with GTP activates (+) RAF proto-oncogene serine/threonine-protein kinase recruited by GTPase HRas
GTPase HRas with GTP activates (+) GTPase HRas with GDP, Phosphate
GTPase HRas with GTP activates (+) 	 2,5-diamino-6-(ribosylamino)-4(3H)-pyrimidinone 5'-phosphate reductase
GTPase HRas with GTP activates (+) RAF proto-oncogene serine/threonine-protein kinase without zinc
GTPase HRas with GTP activates (+) Mitogen-activated protein kinase kinase kinase 1 without Magnesium
GTPase HRas with GTP activates (+) GTPase HRas with GDP
B-cell linker protein with Phosphate activates (+) GTPase HRas with GTP
GRB2/SOS complex activates (+) GTPase HRas with GTP
GTPase HRas with GTP activates (+) RAF proto-oncogene serine/threonine-protein kinase with Phosphate